Pathway: spermidine biosynthesis
Organism: Alkalilimnicola ehrlichii (strain ATCC BAA-1101 / DSM 17681 / MLHE-1)

Class: Amine and polyamine biosynthesis

Sub-pathway: spermidine from putrescine
Step 1 of 1: Polyamine aminopropyltransferase, gene speE (Mlg_0073), UniProt Q0ACK7, EC 2.5.1.16
  S-adenosyl 3-(methylsulfanyl)propylamine + putrescine = S-methyl-5'-thioadenosine + spermidine + H(+) [RHEA:12721]
  Location: Cytoplasm
  Function: Catalyzes the irreversible transfer of a propylamine group from the amino donor S-adenosylmethioninamine (decarboxy-AdoMet) to putrescine (1,4-diaminobutane) to yield spermidine.
  Evidence for the pathway: by sequence model
